MNXR146862: alpha-amino acid:NADP+ oxidoreductase (deaminating)

Reaction: NADP(+) (MNXM5) + alpha-Amino acid (MNXM735846) + H2O (WATER) = NH4(+) (MNXM729302) + a 2-oxo acid + NADPH (MNXM738702)
Not balanced or not checked.
Compounds:
- NADP(+) (MNXM5; chebi:58349), C21H25N7O17P3, charge -3, SMILES NC(=O)C1=CC=C[N+]([C@@H]2O[C@H](COP(=O)([O-])OP(=O)([O-])OC[C@H]3O[C@@H](N4C=NC5=C4N=CN=C5N)[C@H](OP(=O)([O-])[O-])[C@@H]3O)[C@@H](O)[C@H]2O)=C1
- alpha-Amino acid (MNXM735846; keggC:C05167), C2H4NO2*, charge 0, SMILES [*]C(N)C(=O)O
- H2O (WATER; mnx:WATER), H2O, charge 0, SMILES [H]O[H]
- NH4(+) (MNXM729302; chebi:28938), H4N, charge 1, SMILES [H][N+]([H])([H])[H]
- a 2-oxo acid (named as in the source reaction)
- NADPH (MNXM738702; chebi:57783), C21H26N7O17P3, charge -4, SMILES NC(=O)C1=CN([C@@H]2O[C@H](COP(=O)([O-])OP(=O)([O-])OC[C@H]3O[C@@H](N4C=NC5=C4N=CN=C5N)[C@H](OP(=O)([O-])[O-])[C@@H]3O)[C@@H](O)[C@H]2O)C=CC1
EC numbers: 1.4.1.1 (alanine dehydrogenase); 1.4.1.2 (glutamate dehydrogenase); 1.4.1.3 (glutamate dehydrogenase [NAD(P)(+)]); 1.4.1.4 (glutamate dehydrogenase (NADP(+)))

The same reaction in each source database:
- KEGG R00146 (alpha-amino acid:NADP+ oxidoreductase (deaminating)): alpha-Amino acid + H2O + NADP+ <=> 2-Oxo acid + Ammonia + NADPH + H+
